UDP-N-acetyl-alpha-D-glucosamine biosynthesis in Symbiobacterium thermophilum (strain DSM 24528 / JCM 14929 / IAM 14863 / T)

Class: Nucleotide-sugar biosynthesis

Sub-pathway: N-acetyl-alpha-D-glucosamine 1-phosphate from alpha-D-glucosamine 6-phosphate (route II)
Step 2 of 2: Bifunctional protein GlmU, gene glmU (STH3240), UniProt Q67JC8, EC 2.7.7.23, 2.3.1.157
  alpha-D-glucosamine 1-phosphate + acetyl-CoA = N-acetyl-alpha-D-glucosamine 1-phosphate + CoA + H(+) [RHEA:13725]
  N-acetyl-alpha-D-glucosamine 1-phosphate + UTP + H(+) = UDP-N-acetyl-alpha-D-glucosamine + diphosphate [RHEA:13509]
  Cofactors: Mg(2+)
  Location: Cytoplasm
  Evidence for the pathway: by sequence model

Sub-pathway: UDP-N-acetyl-alpha-D-glucosamine from N-acetyl-alpha-D-glucosamine 1-phosphate
Step 1 of 1: Bifunctional protein GlmU, gene glmU (STH3240), UniProt Q67JC8, EC 2.7.7.23, 2.3.1.157
  alpha-D-glucosamine 1-phosphate + acetyl-CoA = N-acetyl-alpha-D-glucosamine 1-phosphate + CoA + H(+) [RHEA:13725]
  N-acetyl-alpha-D-glucosamine 1-phosphate + UTP + H(+) = UDP-N-acetyl-alpha-D-glucosamine + diphosphate [RHEA:13509]
  Cofactors: Mg(2+)
  Location: Cytoplasm
  Function: Catalyzes the last two sequential reactions in the de novo biosynthetic pathway for UDP-N-acetylglucosamine (UDP-GlcNAc). The C-terminal domain catalyzes the transfer of acetyl group from acetyl coenzyme A to glucosamine-1-phosphate (GlcN-1-P) to produce N-acetylglucosamine-1-phosphate (GlcNAc-1-P), which is converted into UDP-GlcNAc by the transfer of uridine 5-monophosphate (from uridine 5-triphosphate), a reaction catalyzed by the N-terminal domain.
  Evidence for the pathway: by sequence model
